Organism: Photobacterium profundum (strain SS9)

Sub-pathway: D-alanine from L-alanine
Step 1 of 1: Alanine racemase, gene alr (PBPRA3330), UniProt Q3V7I5, EC 5.1.1.1
  L-alanine = D-alanine [RHEA:20249]
  Cofactors: pyridoxal 5'-phosphate
  Function: Catalyzes the interconversion of L-alanine and D-alanine. May also act on other amino acids.
  Evidence for the pathway: by sequence model

Pathway: D-alanine biosynthesis (amino-acid biosynthesis) in Photobacterium profundum (strain SS9).
